Nucleus accumbens-deep brain stimulation (NAc-DBS) alters neural excitability by modulating neuronal signaling pathways
Epitranscriptome of the ventral tegmental area in a deep brain-stimulated chronic unpredictable mild stress mouse model. Nan Song, et al. Transl Neurosci. 2020;11(1):402-418. PMC7724003, F7

Nucleus accumbens-deep brain stimulation (NAc-DBS) alters neural excitability by modulating neuronal signaling pathways. Screened differentially expressed genes were enriched in the morphine addiction-reference pathway. Orange marked nodes were associated with upregulated genes (FC > 1.5), whereas green nodes had no significance (0.67 < FC < 1.5) (http://www.genome.jp/kegg-bin/show_pathway?mmu05032).

Possible Homo sapiens genes, matched automatically to the figure's text: REN, TES, GAA
